Reteplase (PW124636)

Organism: Homo sapiens
Category: Drug Action

Summary
Reteplase is fibrinolytic drug that functions as a recombinant tissue plasminogen activator. It is administered intravenously and used to treat conditions caused by arterial blood clots such as acute myocardial infarction, cardiovascular mortality and congestive heart failure. It targets plasminogen in blood vessels where these clots occur. The clotting process consists of two pathways, intrinsic and extrinsic, which converge to create stable fibrin which traps platelets and forms a hemostatic plug. The intrinsic pathway is activated by trauma inside the vasculature system, when there is exposed endothelial collagen. Endothelial collagen only becomes exposed when there is damage. The pathway starts with plasma kallikrein activating factor XII. The activated factor XIIa activates factor XI. Factor IX is then activated by factor XIa. Thrombin activates factor VIII and a Calicum-phospholipid-XIIa-VIIIa complex forms. This complex then activates factor X, the merging point of the two pathways. The extrinsic pathway is activated when external trauma causes blood to escape the vasculature system. Activation occurs through tissue factor released by endothelial cells after external damage. The tissue factor is a cellular receptor for factor VII. In the presence of calcium, the active site transitions and a TF-VIIa complex is formed. This complex aids in activation of factors IX and X. Factor V is activated by thrombin in the presence of calcium, then the activated factor Xa, in the presence of phospholipid, calcium and factor Va can convert prothrombin to thrombin. The extrinsic pathway occurs first, producing a small amount of thrombin, which then acts as a positive feedback on several components to increase the thrombin production. Thrombin converts fibrinogen to a loose, unstable fibrin and also activates factor XIII. Factors XIIIa strengthens the fibrin-fibrin and forms a stable, mesh fibrin which is essential for clot formation. The blood clot can be broken down by the enzyme plasmin. Plasmin is formed from plasminogen by tissue plasminogen activator. Alteplase acts as a tissue plasminogen activator. It binds to clots with fibrin where it causes hydrolysis of the arginine-valine bond in plasminogen, aiding its conversion to plasmin. The plasmin degrades the stable fibrin and causes lysis of the clot.

Proteins
Plasma kallikrein (KLKB1, P03952); Coagulation factor XII (F12, P00748); Collagen alpha-1(I) chain (COL1A1, P02452); Coagulation factor VII (F7, P08709); Tissue factor (F3, P13726); Coagulation factor XIII A chain (F13A1, P00488); Coagulation factor XIII B chain (F13B, P05160); Coagulation factor XI (F11, P03951); Coagulation factor IX (F9, P00740); Prothrombin (F2, P00734); Coagulation factor VIII (F8, P00451); Coagulation factor V (F5, P12259); Coagulation factor X (F10, P00742); Fibrinogen alpha chain (FGA, P02671); Fibrinogen beta chain (FGB, P02675); Fibrinogen gamma chain (FGG, P02679); Tissue-type plasminogen activator (PLAT, P00750); Plasminogen (PLG, P00747)

Compounds and other labels in the diagram
Calcium; Cortexolone

References
PMID 31016177, PMID 16913828, PMID 17263591